Organism: Homo sapiens
Source: CORUM
Purification: cross-linking study; fluorescent resonance energy transfer
Reference: PMID 11401727

Subunits (1):
- PTPRA (protein tyrosine phosphatase receptor type A): Receptor-type tyrosine-protein phosphatase alpha; 2 copies

Complex: PTPRA homodimer
RPTPalpha dimerized constitutively in living cells, which may be mediated by the transmembrane domain, providing strong support for the model that dimerization is involved in regulation of RPTPs.
Functions: enzyme-linked receptor protein signaling pathway
